Oog1 (MGI:MGI:2679150)
GO-CAM causal activity model. Organism: Mus musculus.

Other statements:
- Oog1 (located in cytoplasm (part of 1-cell stage embryo)) [direct assay: PMID 12890732]
- Oog1 (located in cytoplasm (part of 2-cell stage embryo)) [direct assay: PMID 12890732]
- Oog1 (located in cytoplasm (part of 4-8 cell stage embryo)) [direct assay: PMID 12890732]
- Oog1 (located in cytoplasm (part of germ cell of ovary)) [direct assay: PMID 12890732]
- Oog1 (located in nucleus (part of 1-cell stage embryo)) [direct assay: PMID 12890732]
- Oog1 (located in nucleus (part of 2-cell stage embryo)) [direct assay: PMID 12890732]